Alternate Carbon source in Escherichia coli C
Subsystem of iEC1344_C, a genome-scale metabolic model of Escherichia coli C. It holds 2 reactions and 1 gene.
The model file names no subsystems; reactions are grouped by the subsystem or pathway that their identifiers have in BiGG, VMH, KEGG or MetaCyc, so a group may be only a fragment of its pathway.

reaction | equation | compartment | EC | gene rule | PMID
D Galactosamine 6 phosphate isomerase | N Acetyl D galactosamine 6 phosphate + H2O => D Galactosamine 6 phosphate + Ammonium | cytosol | - | AgaI | -
N Acetyl D Galactosamine 6 phosphate isomerase | D Galactosamine 6 phosphate + H2O => Ammonium + D-Tagatose 6-phosphate | cytosol | 5.3.1.- | AgaI | -